CHST1 (carbohydrate (keratan sulfate Gal-6) sulfotransferase 1)
Signalling relations curated in SPIKE. Organism: Homo sapiens.

- Interacts with: SFN (IP) [PMID 16189514]